4-aminophenylmercuriacetate
Cyprinus carpio, Comparative Toxicogenomics Database, MeSH C010024

Interactions in context:
- [Zymosan co-treated with 4-aminophenylmercuriacetate] results in increased activity of MMP9 protein (PMID 18557954)
